Pathway engineering strategies for improved product yield in yeast-based industrial ethanol production
Pathway engineering strategies for improved product yield in yeast-based industrial ethanol production. Aafke C.A. van Aalst, et al. Synth Syst Biotechnol. 2022 Mar;7(1):554-566. PMC8792080, F3

Schematic representation of pathway engineering strategies for minimizing formation of glycerol as ‘redox’ sink for re-oxidation of NADH generated in biosynthetic reactions during anaerobic growth of S. cerevisiae. A: Biosynthetic reactions require a net input of ATP and NADPH, while yielding NADH. Ammonium assimilation is the key contributor to NADH production, and replacing the NADP+-dependent step by an NADH-dependent step, can reduce the NADH production in biosynthetic reactions. B: Native glycerol pathway. C: Bypass of NAD+-dependent glyceraldehyde-3-phosphate dehydrogenase by heterologous non-phosphorylating, NADP+-dependent glyceraldehyde-3-phosphate dehydrogenase (GAPN). D: Non-oxidative bypass of NAD+-dependent glyceraldehyde-3-phosphate dehydrogenase by heterologously expressed phosphoribulokinase and ribulose-1,5-bisphosphate carboxylase/oxygenase (Rubisco). E: Re-oxidation of NADH by A-ALD-expressing strain, using exogenous acetate as electron acceptor. F: Re-oxidation of NADH enabled by combined expression of heterologously expressed NADH-dependent acetylating acetaldehyde dehydrogenase (A-ALD), phosphoketolase and phosphotransacetylase. G: Re-oxidation of NADH enabled by combined expression of heterologously expressed A-ALD and pyruvate-formate lyase. H: Combined expression of a heterologous NADH-dependent glycerol dehydrogenase and the native dihydroxyacetone kinase enables ethanol formation from glycerol when combined with strategies D, E, F and/or G.
